3-pentenoyl-CoA (cpd34365) in ModelSEED biochemistry

formula C26H38N7O17P3S, charge -4, mass 845.604; SMILES C/C=C/CC(=O)SCCNC(=O)CCNC(=O)[C@H](O)C(C)(C)COP(=O)([O-])OP(=O)([O-])OC[C@H]1O[C@@H](n2cnc3c(N)ncnc32)[C@H](O)[C@@H]1OP(=O)([O-])[O-]; InChIKey IKCIAVDGLNYEPT-ITLFWOPZSA-J

MetaCyc CPD-20684

Formed in:
- 4-(phosphooxy)pentanoyl-CoA => Phosphate + 3-pentenoyl-CoA (rxn43301)
- ATP + CoA + (3E)-3-pentenoate <=> PPi + AMP + 3-pentenoyl-CoA (rxn44303)
Consumed in:
- 3-pentenoyl-CoA <=> Pent-2-enoyl-CoA (rxn40723)